NRF1 (Homo sapiens): relations recorded in Comparative Toxicogenomics Database
Gene-to-gene relations here were derived automatically, often by joining two papers through a shared chemical. They need not mean that one gene acts on the other.

NRF1 catalyses a step that precedes the step catalysed by IL1B [PMID 21401886].
NRF1 changes the state of AKT1 [PMID 21856379, 22378314]; ATP5PF [PMID 15949477, 21401886]; BCL2 [PMID 17136320, 21401886]; BID [PMID 19464277, 21401886, 23660334]; CASP3 [PMID 19464277, 21401886, 23660334, 26884717]; IL2 [PMID 21401886, 22429591]; MMP2 [PMID 11929863, 17561096, 21401886]; PARP1 [PMID 21401886, 24100277]; PRNP [PMID 19697239, 21401886]; PTK2 [PMID 16124896, 17888894, 19464277, 21401886, 22440610, 22710416 and 2 more]; TP53 [PMID 17136320, 21401886, 22886373].
NRF1 controls consumption of ethanol [PMID 21401886].
NRF1 controls expression of TFAM [PMID 8108407, 8333869, 10412986, 11340167, 21401886, 21856379]; TH [PMID 21856379].
NRF1 controls production of reactive oxygen species [PMID 21401886].
NRF1 has its expression controlled by AKT1 [PMID 21856379]; ESR1 [PMID 20302909]; HMOX1 [PMID 24041027]; NFE2L2 [PMID 24041027, 35842139]; PPARGC1A [PMID 7629110, 26141122]; SIRT1 [PMID 28456571].
NRF1 has its state changed by OGA.
NRF1 is affected by 17beta-estradiol [PMID 20302909, 22105178, 33352482]; 2,3,7,8-tetrachlorodibenzodioxine [PMID 21296121]; 2,3-bis(4-hydroxyphenyl)propionitrile [PMID 22105178]; 8-bromo-3',5'-cyclic GMP [PMID 24041027]; Aroclor 1254 [PMID 16934159]; Arsenic [PMID 21514422, 25304211]; Arsenic Trioxide [PMID 26046465]; Butylbenzyl phthalate [PMID 26520405, 27923775]; Di-n-octyl phthalate [PMID 34822940]; Erythropoietin [PMID 28456571]; FR900359 [PMID 37730182]; Flumetralin [PMID 33352482]; LY294002 [PMID 24041027]; N-methyl-4-phenylpyridinium [PMID 26141122]; Resveratrol [PMID 20429690, 20438809, 22105178, 23557933, 23859249, 24041027 and 2 more]; T-2 toxin [PMID 27363784, 31470059, 35842139]; Zinc deficiency [PMID 18593933]; acadesine [PMID 28556920]; afimoxifene [PMID 22105178]; aflatoxin B1 [PMID 27153756, 30157460]; atrazine [PMID 27114639]; benzo[a]pyrene [PMID 21401886, 22865514, 27901495]; benzo[a]pyrene diol epoxide I [PMID 19150397]; bis(2-ethylhexyl) phthalate [PMID 34822940, 35032567]; copper(II) sulfate [PMID 19549813].
NRF1 is affected by cyclosporin A [PMID 27989131]; cyprodinil [PMID 33352482]; doxorubicin [PMID 28456571, 29729358]; enzyme inhibitor [PMID 23301498]; ethidium [PMID 22712077]; fludioxonil [PMID 23436777]; formaldehyde [PMID 20655997, 23649840]; fulvestrant [PMID 22105178]; hexachlorocyclohexane [PMID 23777605]; hydrogen peroxide [PMID 20044591, 23859249]; isoniazide [PMID 28556920]; mepanipyrim [PMID 33352482]; metformin [PMID 16380484, 24428821]; paracetamol [PMID 29067470]; propham [PMID 33352482]; pyrimethanil [PMID 33352482]; pyrroloquinoline quinone [PMID 28578007]; raloxifene hydrochloride [PMID 22105178]; ribonucleoside [PMID 16380484]; sodium arsenite [PMID 29301061, 29319823, 34032870]; sulforaphane [PMID 27993529]; thapsigargin [PMID 22378314]; tunicamycin [PMID 22378314]; uranium atom [PMID 15672453]; urethane [PMID 28818685].
NRF1 is affected by valproic acid [PMID 21427059, 25979313, 28001369].
NRF1 is in a complex with CYP1A1.